CD83 (CD83 molecule)
Signalling relations curated in SPIKE. Organism: Homo sapiens.

- Upstream: NFkB activates (+) CD83 by transcription regulation [Dudziak D 2003, PMID 12857898]